6,7-dimethyl-2-(2E)-3-(1-methyl-2-phenyl-1H-pyrrolo(2,3-b)pyridin-3-yl-prop-2-enoyl)-1,2,3,4-tetrahydroisoquinoline hydrochloride
Homo sapiens, Comparative Toxicogenomics Database, MeSH C508504

6,7-dimethyl-2-(2E)-3-(1-methyl-2-phenyl-1H-pyrrolo(2,3-b)pyridin-3-yl-prop-2-enoyl)-1,2,3,4-tetrahydroisoquinoline hydrochloride results in increased expression of protein:
- HMOX1, NFE2L2 (PMID 30804470)

6,7-dimethyl-2-(2E)-3-(1-methyl-2-phenyl-1H-pyrrolo(2,3-b)pyridin-3-yl-prop-2-enoyl)-1,2,3,4-tetrahydroisoquinoline hydrochloride results in increased activity of protein:
- HSF1 (PMID 34170685)

Interactions in context:
- 6,7-dimethyl-2-(2E)-3-(1-methyl-2-phenyl-1H-pyrrolo(2,3-b)pyridin-3-yl-prop-2-enoyl)-1,2,3,4-tetrahydroisoquinoline hydrochloride inhibits the reaction [TGFB1 protein results in increased expression of ACTA2 protein] (PMID 28694203)
- 6,7-dimethyl-2-(2E)-3-(1-methyl-2-phenyl-1H-pyrrolo(2,3-b)pyridin-3-yl-prop-2-enoyl)-1,2,3,4-tetrahydroisoquinoline hydrochloride inhibits the reaction [TGFB1 protein results in decreased expression of CDH1 protein] (PMID 28694203)
- [6,7-dimethyl-2-(2E)-3-(1-methyl-2-phenyl-1H-pyrrolo(2,3-b)pyridin-3-yl-prop-2-enoyl)-1,2,3,4-tetrahydroisoquinoline hydrochloride results in decreased activity of SMAD3 protein] inhibits the reaction [FSHB protein results in increased chemical synthesis of Hyaluronic Acid] (PMID 21520325)
- [6,7-dimethyl-2-(2E)-3-(1-methyl-2-phenyl-1H-pyrrolo(2,3-b)pyridin-3-yl-prop-2-enoyl)-1,2,3,4-tetrahydroisoquinoline hydrochloride results in decreased activity of SMAD3 protein] inhibits the reaction [FSHB protein results in increased chemical synthesis of Progesterone] (PMID 21520325)
- [6,7-dimethyl-2-(2E)-3-(1-methyl-2-phenyl-1H-pyrrolo(2,3-b)pyridin-3-yl-prop-2-enoyl)-1,2,3,4-tetrahydroisoquinoline hydrochloride results in decreased activity of SMAD3 protein] which results in decreased susceptibility to FSHB protein (PMID 21520325)
- [6,7-dimethyl-2-(2E)-3-(1-methyl-2-phenyl-1H-pyrrolo(2,3-b)pyridin-3-yl-prop-2-enoyl)-1,2,3,4-tetrahydroisoquinoline hydrochloride results in decreased activity of SMAD3 protein] which results in increased susceptibility to FSHB protein (PMID 21520325)
- [6,7-dimethyl-2-(2E)-3-(1-methyl-2-phenyl-1H-pyrrolo(2,3-b)pyridin-3-yl-prop-2-enoyl)-1,2,3,4-tetrahydroisoquinoline hydrochloride co-treated with erastin] results in increased expression of HMOX1 protein (PMID 30804470)
- [6,7-dimethyl-2-(2E)-3-(1-methyl-2-phenyl-1H-pyrrolo(2,3-b)pyridin-3-yl-prop-2-enoyl)-1,2,3,4-tetrahydroisoquinoline hydrochloride co-treated with erastin] results in increased expression of NFE2L2 protein (PMID 30804470)
- 6,7-dimethyl-2-(2E)-3-(1-methyl-2-phenyl-1H-pyrrolo(2,3-b)pyridin-3-yl-prop-2-enoyl)-1,2,3,4-tetrahydroisoquinoline hydrochloride inhibits the reaction [TGFB1 protein results in increased phosphorylation of SMAD3 protein] (PMID 39197814)

Effects on cell and tissue processes:
- 6,7-dimethyl-2-(2E)-3-(1-methyl-2-phenyl-1H-pyrrolo(2,3-b)pyridin-3-yl-prop-2-enoyl)-1,2,3,4-tetrahydroisoquinoline hydrochloride inhibits the reaction [[Cadmium Chloride results in increased abundance of Cadmium] which results in decreased cellular metabolic process], in Kidney Tubules, Proximal, Cell Line, Transformed (PMID 30804470)
- 6,7-dimethyl-2-(2E)-3-(1-methyl-2-phenyl-1H-pyrrolo(2,3-b)pyridin-3-yl-prop-2-enoyl)-1,2,3,4-tetrahydroisoquinoline hydrochloride inhibits the reaction [erastin results in decreased cellular metabolic process], in Kidney Tubules, Proximal, Cell Line, Transformed (PMID 30804470)
